LATS2 (Homo sapiens): relations recorded in PhosphoSitePlus

LATS2 controls phosphorylation of ABL1 [PMID 23852372]; AMOT [PMID 24101513, 24106267, 24225952, 28464980, 29317530]; AMOTL2 [PMID 22617229, 24225952, 24670416, 32645325]; CDC26 [PMID 25723520]; CDKN1A [PMID 10753973, 11756412, 17855660, 19822666, 20307683, 23886938 and 1 more]; INCENP [PMID 12925766, 16565220, 18669648, 18691976, 18767990, 20097925 and 15 more]; KIF23 [PMID 17081983, 19351860, 20363803, 21406692, 21659604, 22067460 and 6 more]; MTF1 [PMID 24719451, 27251275, 35027733]; PQBP1 [PMID 18669648, 21983960, 22115753, 23186163, 23312004, 23749302 and 6 more]; PRPS1 [PMID 34465890]; PRPS2 [PMID 34465890]; RPTOR [PMID 32015438]; SNAI1 [PMID 21952048, 30800215, 34335956]; SNAI2 [PMID 35859006]; WWTR1 [PMID 18227151, 19648646, 20412773, 20594350, 20736484, 20815410 and 32 more]; YAP1 [PMID 12535517, 15302935, 16674116, 17974916, 18220336, 18452278 and 214 more]; YWHAG [PMID 21118956].
LATS2 has its phosphorylation controlled by AURKA [PMID 15147269, 18669648, 21118956, 21712546, 21788394, 21822051 and 12 more]; CHEK1 [PMID 21118956, 23186163, 23312004, 23749302, 23886938, 25159151 and 2 more]; CHEK2 [PMID 18669648, 21118956, 21712546, 21822051, 22115753, 22617229 and 11 more].